MNXR204328: reaction in the MetaNetX namespace

Reaction: (S)-lactate (MNXM1371363) [side 1] + 5-trans-PGA2 (MNXM38302) [side 2] = (S)-lactate (MNXM1371363) [side 2] + 5-trans-PGA2 (MNXM38302) [side 1]
Mass and charge balanced. Transport between compartments.
Compounds:
- (S)-lactate (MNXM1371363; chebi:16651), C3H5O3, charge -1, SMILES C[C@H](O)C(=O)[O-]
- 5-trans-PGA2 (MNXM38302; chebi:184988), C20H30O4, charge 0, SMILES CCCCC[C@H](O)/C=C/[C@H]1C=CC(=O)[C@@H]1C/C=C/CCCC(=O)O

The same reaction in each source database:
- VMH C05953t: L-lactate [extracellular] + prostaglandin-a2 [cytosol] => L-lactate [cytosol] + prostaglandin-a2 [extracellular]
